CD74: innate immunity interactions
Curated in InnateDB. Organism: Homo sapiens.

- APP physically associates with CD74 (physical association). protein array, PMID 21832049